Reaction: beta-D-glucose (MNXM1364060) + an alkyl cinnamate (MNXM735268) = 1-O-(trans-cinnamoyl)-beta-D-glucose (MNXM1616) + an alcohol
Not balanced or not checked.
Compounds:
- beta-D-glucose (MNXM1364060; chebi:15903), C6H12O6, charge 0, SMILES OC[C@H]1O[C@@H](O)[C@H](O)[C@@H](O)[C@@H]1O
- an alkyl cinnamate (MNXM735268; chebi:17958), C9H7O2*, charge 0, SMILES [*]OC(=O)C=CC1=CC=CC=C1
- 1-O-(trans-cinnamoyl)-beta-D-glucose (MNXM1616; chebi:16279), C15H18O7, charge 0, SMILES O=C(/C=C/C1=CC=CC=C1)O[C@@H]1O[C@H](CO)[C@@H](O)[C@H](O)[C@H]1O
- an alcohol (named as in the source reaction)

The same reaction in each source database:
- Rhea: 1-O-(trans-cinnamoyl)-beta-D-glucose + an alcohol = an alkyl cinnamate + beta-D-glucose

Names: alcohol O-cinnamoyltransferase
EC numbers: 2.3.1.152 (alcohol O-cinnamoyltransferase)
Source identifiers: Rhea 23524
MetaNetX MNXR166280
